Secondary ROS and signaling from endosomes in aspergilli
Aflatoxin Biosynthesis Is a Novel Source of Reactive Oxygen Species—A Potential Redox Signal to Initiate Resistance to Oxidative Stress?. Ludmila V. Roze, et al. Toxins (Basel). 2015 May;7(5):1411-1430. PMC4448155, F6

Secondary ROS and signaling from endosomes in aspergilli. Proposed model for stress-tolerant fungal germling development by ROS generated during secondary metabolism is based on available experimental data including current studies. The model proposes that increased levels of extracellular ROS up-regulate NADPH oxidase A (NoxA) and the stress activated protein kinase/mitogen activated protein kinase (SAPK/MAPK) signaling pathway. Activation of the SAPK/MAPK signaling cascade promotes AtfB binding to corresponding CRE sites in promoters of antioxidant and aflatoxin genes. NoxA induces intracellular primary ROS bursts that in turn activate AflR, which binds to corresponding AFLR sites in promoters of aflatoxin biosynthetic genes for activation of the gene expression. Aflatoxin biosynthetic enzymes are transported into endosomes, where aflatoxins (AF) are produced, and then secreted into medium concurrently with the toxin. Secondary ROS bursts produced during aflatoxin production in endosomes/aflatoxisomes, by most likely epigenetic mechanisms convey H2O2 resistance to next generation germlings. The dotted lined arrows indicate signal transduction and the solid lined arrows indicate binding of transcription factors, AtfB and AflR, to the corresponding sites in the promoters of the genes. The curved arrows designate entering of the transcription factors from cytoplasm to nucleus. Superoxide dismutase (S) and catalase (C) present in aflatoxisomes control levels of secondary ROS and associated signaling.

Candidate Homo sapiens genes, from OCR of the figure and alias matching: MAPK13, MAPK8, MAPK14, MAPK1, MAPK11, MAPK9, MAPK3, MAPK12, MAPK10
